Organism: Sulfurovum sp. (strain NBC37-1)

Sub-pathway: (S)-tetrahydrodipicolinate from L-aspartate
Step 3 of 4: 4-hydroxy-tetrahydrodipicolinate synthase, gene dapA (SUN_0809), UniProt A6Q8F8, EC 4.3.3.7
  L-aspartate 4-semialdehyde + pyruvate = (2S,4S)-4-hydroxy-2,3,4,5-tetrahydrodipicolinate + H2O + H(+) [RHEA:34171]
  Location: Cytoplasm
  Function: Catalyzes the condensation of (S)-aspartate-beta-semialdehyde [(S)-ASA] and pyruvate to 4-hydroxy-tetrahydrodipicolinate (HTPA).
  Evidence for the pathway: by sequence model
Step 4 of 4: 4-hydroxy-tetrahydrodipicolinate reductase, gene dapB (SUN_0235), UniProt A6Q6T6, EC 1.17.1.8
  (S)-2,3,4,5-tetrahydrodipicolinate + NAD(+) + H2O = (2S,4S)-4-hydroxy-2,3,4,5-tetrahydrodipicolinate + NADH + H(+) [RHEA:35323]
  (S)-2,3,4,5-tetrahydrodipicolinate + NADP(+) + H2O = (2S,4S)-4-hydroxy-2,3,4,5-tetrahydrodipicolinate + NADPH + H(+) [RHEA:35331]
  Location: Cytoplasm
  Function: Catalyzes the conversion of 4-hydroxy-tetrahydrodipicolinate (HTPA) to tetrahydrodipicolinate.
  Evidence for the pathway: by sequence model

Sub-pathway: LL-2,6-diaminopimelate from (S)-tetrahydrodipicolinate (succinylase route)
Step 1 of 3: 2,3,4,5-tetrahydropyridine-2,6-dicarboxylate N-succinyltransferase, gene dapD (SUN_1588), UniProt A6QAM9, EC 2.3.1.117
  (S)-2,3,4,5-tetrahydrodipicolinate + succinyl-CoA + H2O = (S)-2-succinylamino-6-oxoheptanedioate + CoA [RHEA:17325]
  Location: Cytoplasm
  Function: Catalyzes the conversion of the cyclic tetrahydrodipicolinate (THDP) into the acyclic N-succinyl-L-2-amino-6-oxopimelate using succinyl-CoA.
  Evidence for the pathway: by sequence model
Step 3 of 3: Succinyl-diaminopimelate desuccinylase, gene dapE (SUN_0489), UniProt A6Q7J0, EC 3.5.1.18
  N-succinyl-(2S,6S)-2,6-diaminopimelate + H2O = (2S,6S)-2,6-diaminopimelate + succinate [RHEA:22608]
  Cofactors: Zn(2+), Co(2+)
  Function: Catalyzes the hydrolysis of N-succinyl-L,L-diaminopimelic acid (SDAP), forming succinate and LL-2,6-diaminopimelate (DAP), an intermediate involved in the bacterial biosynthesis of lysine and meso-diaminopimelic acid, an essential component of bacterial cell walls.
  Evidence for the pathway: by sequence model

Pathway: L-lysine biosynthesis via DAP pathway (amino-acid biosynthesis) in Sulfurovum sp. (strain NBC37-1).
